NADH dehydrogenase [ubiquinone] iron-sulfur protein 2, mitochondrial (gene NDUFS2, UniProt O75306, HMDBP00120, locus 1q23); also called CI-49kD, Complex I-49kD, NADH-ubiquinone oxidoreductase 49 kDa subunit

Organism: Homo sapiens
EC: 7.1.1.2
Location: Peripheral membrane protein; Mitochondrion inner membrane; Matrix side
General function: Involved in oxidoreductase activity, acting on NADH or NADPH
Specific function: Core subunit of the mitochondrial membrane respiratory chain NADH dehydrogenase (Complex I) that is believed to belong to the minimal assembly required for catalysis. Complex I functions in the transfer of electrons from NADH to the respiratory chain. The immediate electron acceptor for the enzyme is believed to be ubiquinone (By similarity).
Domains: Complex1_49kDa (PF00346)

Reactions
NADH+acceptor = NAD+reduced acceptor (experimental data)

Pathways
Alzheimer disease (map05010); Doxorubicin Metabolism Pathway (SMP00650); Huntington disease (map05016); Oxidative phosphorylation (map00190); Parkinson disease (map05012)

Associated metabolites
Fe2+; NAD; NADH; Sulfide; FAD; QH2; Ubiquinone-1; Ubiquinone-2; Ubiquinol 8; Coenzyme Q10; QH(2)

Gene Ontology
Biological process: response to oxidative stress; small molecule metabolic process; mitochondrial electron transport, NADH to ubiquinone
Cellular component: mitochondrial respiratory chain complex I
Function: oxidoreductase activity; oxidoreductase activity, acting on nadh or nadph; cofactor binding; catalytic activity; nad or nadh binding; quinone binding; nucleotide binding; binding
Molecular function: NADH dehydrogenase (ubiquinone) activity; 4 iron, 4 sulfur cluster binding; quinone binding; electron carrier activity; NAD binding; metal ion binding
Process: oxidation reduction; metabolic process

References
PMID 15489334, PMID 16710414, PMID 12611891, PMID 9647766, PMID 9585441, PMID 19463981, PMID 11220739